MNXR174060: dolichyl-phosphate-mannose-protein mannosyltransferase

Reaction: O-D-MANNOSYL-PROTEIN (MNXM588346) + C80 dolichol phosphate (MNXM731232) = General-Protein-Substrates (MNXM733325) + a dolichyl beta-D-mannosyl phosphate (MNXM733599)
Not balanced or not checked.
EC numbers: 2.4.1.109 (dolichyl-phosphate-mannose--protein mannosyltransferase)

The same reaction in each source database:
- ModelSEED rxn17495 (dolichyl-phosphate-mannose-protein mannosyltransferase; 2.4.1.109-RXN.c; dolichol phosphomannose-protein mannosyltransferase; dolichyl-phosphate-D-mannose:protein O-D-mannosyltransferase; protein O-D-mannosyltransferase): CPD-171 + General-Protein-Substrates = DOLICHOLP + O-D-MANNOSYL-PROTEIN
